MNXR194133: reaction in the MetaNetX namespace

Reaction: UDP + candesartan-2-N-beta-D-glucuronide = UDP-alpha-D-glucuronate + candesartan
Mass and charge balanced.
Compounds:
- UDP (MNXM1102128; chebi:58223), C9H11N2O12P2, charge -3, SMILES O=C1C=CN([C@@H]2O[C@H](COP(=O)([O-])OP(=O)([O-])[O-])[C@@H](O)[C@H]2O)C(=O)N1
- candesartan-2-N-beta-D-glucuronide (MNXM1114763; chebi:149523), C30H26N6O9, charge -2, SMILES CCOC1=NC2=CC=CC(C(=O)[O-])=C2N1CC1=CC=C(C2=CC=CC=C2C2=NN([C@@H]3O[C@H](C(=O)[O-])[C@@H](O)[C@H](O)[C@H]3O)N=N2)C=C1
- UDP-alpha-D-glucuronate (MNXM1104890; chebi:58052), C15H19N2O18P2, charge -3, SMILES O=C1C=CN([C@@H]2O[C@H](COP(=O)([O-])OP(=O)([O-])O[C@H]3O[C@H](C(=O)[O-])[C@@H](O)[C@H](O)[C@H]3O)[C@@H](O)[C@H]2O)C(=O)N1
- candesartan (MNXM1108225; chebi:149509), C24H18N6O3, charge -2, SMILES CCOC1=NC2=CC=CC(C(=O)[O-])=C2N1CC1=CC=C(C2=CC=CC=C2C2=NN=N[N-]2)C=C1

The same reaction in each source database:
- Rhea 63728: candesartan + UDP-alpha-D-glucuronate = candesartan-2-N-beta-D-glucuronide + UDP
